Organism: Homo sapiens
Source: CancerGeneCensus, mutation type

Members (26):
BUB1B, CDH1, CYLD, DNMT3A, ERCC2, EXT2, FANCG, FAT1, KDM5C, MSH6, PHF6, PTCH1, PTPRB, RAD51C, RASA1, RNF43, SDHD, SETD2, SMARCA4, STAG2, TMSB4X, UBR5, WAS, WRN, XPA, XPC

Category: F;Mis;N;S